# hsa-miR-339-5p

Organism: Mus musculus
Source: miRTarBase
Content: experimentally tested microRNA to target interactions; genes are those of the organism named

Weak evidence from HITS-CLIP聽, PMID 24038734 (2):
- Fam216a (family with sequence similarity 216, member A)
- Zfp703 (zinc finger protein 703)
